A KEGG ortholog group

## Reactions catalysed
- D-Ribulose 1,5-bisphosphate + CO2 + H2O <=> 2 3-Phospho-D-glycerate (R00024)
- D-Ribulose 1,5-bisphosphate + Oxygen <=> 3-Phospho-D-glycerate + 2-Phosphoglycolate (R03140)

## Pathways
- Glyoxylate and dicarboxylate metabolism (map00630)
- Carbon fixation in photosynthetic organisms (map00710)
- Metabolic pathways (map01100)
- Biosynthesis of secondary metabolites (map01110)
- Microbial metabolism in diverse environments (map01120)
- Carbon metabolism (map01200)

## Modules
- Reductive pentose phosphate cycle (Calvin cycle) (M00165)
- Photorespiration (M00532)

## Functional classification
- Enzymes > 4. Lyases > 4.1  Carbon-carbon lyases > 4.1.1  Carboxy-lyases > 4.1.1.39  ribulose-bisphosphate carboxylase

Name of this ortholog: ribulose-bisphosphate carboxylase small chain
KEGG ortholog K01602
Symbol: rbcS, cbbS
EC: 4.1.1.39

## Genes in model organisms
- Arabidopsis thaliana (thale cress): RBCS1A, RBCS3B, RBCS2B, RBCS1B
- Oryza sativa japonica (Japanese rice): 4328326, OsJ_17688, RBCS1, 4352016, 4352021
- Synechocystis sp. PCC 6803: rbcS

## Cross-references
- GO: 0016984

## References
- Horken KM and Tabita FR. Closely related form I ribulose bisphosphate carboxylase/oxygenase molecules that possess different CO2/O2 substrate specificities. Arch Biochem Biophys 361:183-94 (1999) PMID:9882445
